Organism: Homo sapiens
Source: HGNC, mainclass

Members (5):
ANP32A, ANP32B, ANP32CP, ANP32D, ANP32E

Category: ANP32 acidic nuclear phosphoproteins